Reaction: NADH + (25R)-3alpha,7alpha-dihydroxy-5beta-cholestan-26-al + H(+) = (25R)-5beta-cholestane-3alpha,7alpha,26-triol + NAD(+)
Mass and charge balanced.
Compounds:
- NADH (MNXM10; chebi:57945), C21H27N7O14P2, charge -2, SMILES NC(=O)C1=CN([C@@H]2O[C@H](COP(=O)([O-])OP(=O)([O-])OC[C@H]3O[C@@H](N4C=NC5=C4N=CN=C5N)[C@H](O)[C@@H]3O)[C@@H](O)[C@H]2O)C=CC1
- (25R)-3alpha,7alpha-dihydroxy-5beta-cholestan-26-al (MNXM1174; metacycM:CPD-10587), C27H46O3, charge 0, SMILES C[C@H](CCC[C@@H](C)C=O)[C@H]1CC[C@H]2[C@@H]3[C@H](O)C[C@@H]4C[C@H](O)CC[C@]4(C)[C@H]3CC[C@]12C
- H(+) (MNXM1; mnx:PROTON), H, charge 1, SMILES [H+]
- (25R)-5beta-cholestane-3alpha,7alpha,26-triol (MNXM1103845; metacycM:CPD-10586), C27H48O3, charge 0, SMILES C[C@@H](CO)CCC[C@@H](C)[C@H]1CC[C@H]2[C@@H]3[C@H](O)C[C@@H]4C[C@H](O)CC[C@]4(C)[C@H]3CC[C@]12C
- NAD(+) (MNXM8; chebi:57540), C21H26N7O14P2, charge -1, SMILES NC(=O)C1=CC=C[N+]([C@@H]2O[C@H](COP(=O)([O-])OP(=O)([O-])OC[C@H]3O[C@@H](N4C=NC5=C4N=CN=C5N)[C@H](O)[C@@H]3O)[C@@H](O)[C@H]2O)=C1

The same reaction in each source database:
- BiGG: H+ + Nicotinamide adenine dinucleotide - reduced + 3alpha,7alpha-Dihydroxy-5beta-cholestan-26-al = Nicotinamide adenine dinucleotide + 3alpha,7alpha,26-Trihydroxy-5beta-cholestane
- KEGG: 3alpha,7alpha,26-Trihydroxy-5beta-cholestane + NAD+ <=> 3alpha,7alpha-Dihydroxy-5beta-cholestan-26-al + NADH + H+
- ModelSEED: NAD + 5beta-Cholestane-3alpha,7alpha,26-triol = NADH + H+ + 3alpha,7alpha-Dihydroxy-5beta-cholestan-26-al
- ModelSEED: NAD + (25R)-5beta-cholestane-3alpha,7alpha,26-triol = NADH + H+ + (25R)-3alpha,7alpha-dihydroxy-5beta-cholestan-26-al
- VMH: Nicotinamide adenine dinucleotide + 5beta-cholestane-3alpha,7alpha,26-triol => h + Nicotinamide adenine dinucleotide - reduced + 3alpha,7alpha-dihydroxy-5beta-cholestan-26-al

Names: Alcohol dehydrogenase Bile acid biosynthesis; R04805; RXN-9843.c; alcohol dehydrogenase
EC numbers: 1.1.1.1 (alcohol dehydrogenase); 1.1.1.161 (Deleted entry)
Source identifiers: BiGG RE1804M, BiGG r0739, KEGG R04805, ModelSEED rxn03282, ModelSEED rxn25881, VMH RE1804M, VMH r0739
MetaNetX MNXR189056
